CTP biosynthesis via de novo pathway in Leptospira borgpetersenii serovar Hardjo-bovis (strain JB197)

Class: Pyrimidine metabolism

Sub-pathway: UDP from UMP (UMPK route)
Step 1 of 1: Uridylate kinase, gene pyrH (LBJ_0906), UniProt Q04U70, EC 2.7.4.22
  UMP + ATP = UDP + ADP [RHEA:24400]
  Regulation: Inhibited by UTP.
  Location: Cytoplasm
  Evidence for the pathway: by sequence model
